PHOSPHO-UHPB (cpd29525) in ModelSEED biochemistry

Formed in:
- ATP + UHPB-MONOMER <=> ADP + PHOSPHO-UHPB (rxn29939)
Consumed in:
- PHOSPHO-UHPB + UHPA-MONOMER <=> CPLX0-7754 + UHPB-MONOMER (rxn28761)